Dgkq, diacylglycerol kinase, theta (Mus musculus)
=================================================

Lipid-related gene in the LIPID MAPS Proteome Database (LMP002742). Gene ID 110524. UniProt Q6P5E8.

Synonyms: 110kDa; DAGK; DAGK7; Dagk4; Dgkd
Alternate names: diacylglycerol kinase theta; DGK-theta; Dgk theta; DAG kinase theta; diglyceride kinase theta; diacylglycerol kinase, delta (110 kDa)
Map Location: 5 F 5 53.24 cM
EC Number: 2.7.1.107
Catalytic Activity: ATP + 1,2-diacyl-sn-glycerol = ADP + 1,2- diacyl-sn-glycerol 3-phosphate.
Enzyme Regulation: Inactivated by binding to RHOA. Not inhibited by phosphatidylserine (By similarity). {ECO:0000250}.
Function: Phosphorylates diacylglycerol (DAG) to generate phosphatidic acid (PA). May regulate the activity of protein kinase C by controlling the balance between these two signaling lipids. Activated in the nucleus in response to alpha-thrombin and nerve growth factor (By similarity). May be involved in cAMP- induced activation of NR5A1 and subsequent steroidogenic gene transcription by delivering PA as ligand for NR5A1. Acts synergistically with NR5A1 on CYP17 transcriptional activity (By similarity). {ECO:0000250}.
Ptm: Phosphorylated by PRKCE and PRKCH in vitro. {ECO:0000250}.
Similarity: Belongs to the eukaryotic diacylglycerol kinase family. {ECO:0000305}.
Similarity: Contains 1 DAGKc domain. {ECO:0000255 PROSITE- ProRule:PRU00783}.
Similarity: Contains 1 Ras-associating domain. {ECO:0000255 PROSITE-ProRule:PRU00166}.
Similarity: Contains 3 phorbol-ester/DAG-type zinc fingers. {ECO:0000255 PROSITE-ProRule:PRU00226}.
Subcellular Location: Cytoplasm {ECO:0000250}. Cell membrane {ECO:0000250}. Cytoplasm, cytoskeleton {ECO:0000250}. Nucleus {ECO:0000250}. Nucleus speckle {ECO:0000250}. Note=Translocates to the nucleus in response to thrombin stimulation. Translocates to the plasma membrane in response to steroid hormone receptor stimulation. Translocation to the plasma membrane is dependent on G-protein coupled receptor stimulation and subsequent activation of PRKCE and probably PRKCH. {ECO:0000250}.
Subunit: Interacts with RHOA (constitutively activated, GTP- bound); the interaction inhibits DGKQ. Interacts with PRKCE. Interacts with PRKCH. Interacts with PLCB1. Interacts with NR5A1 (By similarity). {ECO:0000250}.
KEGG pathways: Glycerolipid metabolism; Glycerophospholipid metabolism; Metabolic pathways; Phosphatidylinositol signaling system
GO function: ATP binding (IEA); diacylglycerol kinase activity (IEA); metal ion binding (IEA); NAD+ kinase activity (IEA)
GO process: cAMP-mediated signaling (IEA); protein kinase C-activating G-protein coupled receptor signaling pathway (IEA); protein kinase C signaling (IEA); regulation of transcription from RNA polymerase II promoter (IEA); response to ATP (IEA); thrombin receptor signaling pathway (IEA)
GO component: cytoskeleton (IEA); cytosol (IEA); nuclear speck (IEA); plasma membrane (IEA)
Domains: ATP-NAD kinase-like domain; Diacylglycerol kinase, accessory domain; Diacylglycerol kinase, catalytic domain; Diacylglycerol/phorbol-ester binding; Protein kinase C-like, phorbol ester/diacylglycerol-binding domain; Ras-association; Ubiquitin-related domain